Organisms with evidence: Chrysosplenium americanum
Source: MetaCyc

Reaction steps:
1. 3,7-dimethylquercetin + 2-oxoglutarate + oxygen => 3,7-dimethylquercetagetin + succinate + CO2 (EC 1.14.11.-)
   enzyme: 3,7-dimethylquercetin 6-hydroxylase [Chrysosplenium americanum], encoded by F6H (Q5MQ84); inhibited by EDTA
2. S-adenosyl-L-methionine + 3,7-dimethylquercetagetin => H+ + S-adenosyl-L-homocysteine + 3,6,7-trimethylquercetagetin (EC 2.1.1.84)
   enzyme: 3,7-dimethylquercetagetin 6-O-methyltransferase, gene not recorded; inhibited by K+, Ca2+, p-chloromercuribenzoate, EDTA, Mn2+
3. S-adenosyl-L-methionine + 3,6,7-trimethylquercetagetin => 3,6,7,4'-tetramethylquercetagetin + S-adenosyl-L-homocysteine + H+ (EC 2.1.1.-)
   enzyme: 3,6,7-trimethylquercetagetin 4'-O-methyltransferase, gene not recorded (protein methylquercetagetin-O-methyltransferase)
4. S-adenosyl-L-methionine + 3,7-dimethylquercetagetin => 3,7,4'-trimethylquercetagetin + S-adenosyl-L-homocysteine + H+ (EC 2.1.1.-)
   enzyme: 3,7-dimethylquercetagetin 4'-O-methyltransferase, gene not recorded (protein 3,7dimethylquercetin/quercetagetin 4'-O-methyltransferase); inhibited by N-ethylmaleimide, p-chloromercuribenzoate
   follows step 1
5. S-adenosyl-L-methionine + 3,7,4'-trimethylquercetagetin => 3,6,7,4'-tetramethylquercetagetin + S-adenosyl-L-homocysteine + H+ (EC 2.1.1.-)
   enzyme: 3,7,4'-trimethylquercetagetin 6-O-methyltransferase, gene not recorded; inhibited by Mn2+, EDTA, p-chloromercuribenzoate, K+, Ca2+
6. 3,6,7,4'-tetramethylquercetagetin + oxygen + NADPH + H+ => 2'-hydroxy 3,6,7,4'-tetramethylquercetagetin + NADP+ + H2O (EC 1.14.13.-)
   enzyme: 3,6,7,4'-methylquercetagetin 2'-monooxygenase, gene not recorded
   follows step 3
7. UDP-α-D-glucose + 2'-hydroxy 3,6,7,4'-tetramethylquercetagetin => 2'-hydroxy 3,6,7,4'-tetramethylquercetagetin 3'-O-β-D-glucoside + UDP + H+ (EC 2.4.1.-)
   enzyme: 2'-hydroxy 3,6,7,4'-tetramethylquercetagetin 3'-O-glucosyltransferase, gene not recorded (protein flavonol 3'-O-glucosyltransferase); inhibited by N-ethylmaleimide, mercuriphenyl acetate, Fe2+, Cu2+, 2'-hydroxy 3,6,7,4'-tetramethylquercetagetin 3'-O-β-D-glucoside (noncompetitive), Zn2+, p-chloromercuribenzoate
8. S-adenosyl-L-methionine + 2'-hydroxy 3,6,7,4'-tetramethylquercetagetin 3'-O-β-D-glucoside => 3,6,7,2',4'-pentamethylquercetagetin 3'-O-β-D-glucoside + S-adenosyl-L-homocysteine + H+ (EC 2.1.1.-)
   enzyme: 2'-hydroxy 3,6,7,4'-tetramethylquercetagetin 3'-O-glucoside 2'-O-methyltransferase, gene not recorded (protein methyl-quercetin/quercetagetin glucoside 2'/3'-Omethyltransferase); inhibited by N-ethylmaleimide, mercuriphenyl acetate, Zn2+
9. S-adenosyl-L-methionine + 2'-hydroxy 3,6,7,4'-tetramethylquercetagetin => 3,6,7,2',4'-pentamethylquercetagetin + S-adenosyl-L-homocysteine + H+ (EC 2.1.1.-)
   enzyme: 2'-hydroxy 3,6,7,4'-tetramethylquercetagetin 2'-O-methyltransferases, gene not recorded
   follows step 6
10. UDP-α-D-glucose + 3,6,7,2',4'-pentamethylquercetagetin => 3,6,7,2',4'-pentamethylquercetagetin 3'-O-β-D-glucoside + UDP + H+ (EC 2.4.1.-)
   enzyme: 3,6,7,2',4'-pentamethylquercetagetin 3'-O-glucosyltransferase, gene not recorded (protein flavonol 3'-O-glucosyltransferase); inhibited by Zn2+, Fe2+, Cu2+, 3,6,7,2',4'-pentamethylquercetagetin 3'-O-β-D-glucoside (noncompetitive), p-chloromercuribenzoate, mercuriphenyl acetate, N-ethylmaleimide
11. S-adenosyl-L-methionine + 2'-hydroxy 3,6,7,4'-tetramethylquercetagetin => 2'-hydroxy 3,6,7,3',4'-pentamethylquercetagetin + S-adenosyl-L-homocysteine + H+ (EC 2.1.1.-)
   enzyme: 2'-hydroxy-3,6,7,4'-tetramethylquercetagetin 3'-O-methyltransferase [Chrysosplenium americanum], encoded by fomt1 (Q42654); inhibited by p-chloromercuribenzoate, Ni2+
   follows step 6
12. S-adenosyl-L-methionine + 3,6,7,4'-tetramethylquercetagetin => 3,6,7,3',4'-pentamethylquercetagetin + S-adenosyl-L-homocysteine + H+ (EC 2.1.1.-)
   enzyme: 3,6,7,4'-tetramethylquercetagetin 3'-O-methyltransferase [Chrysosplenium americanum], encoded by fomt1 (Q42654); inhibited by Ni2+, p-chloromercuribenzoate
   follows step 3, 5
13. UDP-α-D-glucose + 3,6,7,4'-tetramethylquercetagetin => 3,6,7,4'-tetramethylquercetagetin 3'-O-β-D-glucoside + UDP + H+ (EC 2.4.1.-)
   enzyme: 3,6,7,4'-tetramethylquercetagetin 3'-O-glucosyltransferase, gene not recorded (protein flavonol 3'-O-glucosyltransferase); inhibited by mercuriphenyl acetate, p-chloromercuribenzoate, N-ethylmaleimide, Zn2+, Fe2+, Cu2+
   follows step 3, 5
14. S-adenosyl-L-methionine + 3,7-dimethylquercetagetin => H+ + 3,7,3'-trimethylquercetagetin + S-adenosyl-L-homocysteine (EC 2.1.1.-)
   enzyme: 3,7-dimethylquercetagetin 3'-O-methyltransferase, gene not recorded (protein methylquercetagetin-O-methyltransferase)
   follows step 1
15. S-adenosyl-L-methionine + 3,7,3'-trimethylquercetagetin => H+ + 3,6,7,3'-tetramethylquercetagetin + S-adenosyl-L-homocysteine (EC 2.1.1.-)
   enzyme: 3,7,3'-methylquercetagetin 6-O-methyltransferase, gene not recorded; inhibited by EDTA, 3,7,3'-trimethylquercetagetin (uncompetitive), S-adenosyl-L-homocysteine (uncompetitive), K+, Mn2+, Ca2+, p-chloromercuribenzoate
16. UDP-α-D-glucose + 3,7,4'-trimethylquercetagetin => 3,7,4'-trimethylquercetagetin 3'-O-β-D-glucoside + UDP + H+ (EC 2.4.1.-)
   enzyme: 3,7,4'-trimethylquercetagetin 3'-O-glucosyltransferase, gene not recorded (protein flavonol 3'-O-glucosyltransferase); inhibited by Cu2+, mercuriphenyl acetate, Fe2+, N-ethylmaleimide, Zn2+, p-chloromercuribenzoate
   follows step 4

Genes (2): F6H, fomt1

The pathway described above is: polymethylated quercetin glucoside biosynthesis II - quercetagetin series (Chrysosplenium)

Identifier: PWY-7151
Pathway class: Flavonol Biosynthesis
Part of: superpathway of polymethylated quercetin/quercetagetin glucoside biosynthesis (Chrysosplenium)
Linked pathways: 3,7,4'-trimethylquercetagetin -> polymethylated quercetin glucoside biosynthesis I-quercetin series (Chrysosplenium); 3,7-dimethylquercetin -> polymethylated quercetin glucoside biosynthesis I-quercetin series (Chrysosplenium)
Expected taxonomic range: Gunneridae
Expected taxonomic range: Gunneridae
